Absorption, and excretion pathway of gut-derived uremic toxins
Uremic Toxins in the Progression of Chronic Kidney Disease and Cardiovascular Disease: Mechanisms and Therapeutic Targets. Yong Jin Lim, et al. Toxins (Basel). 2021 Feb;13(2):142. PMC7917723, F1

Absorption, and excretion pathway of gut-derived uremic toxins. (A) Indoxyl sulfate is produced when dietary tryptophan is converted into indole by bacterial tryptophan indole-lyase (TIL) and subsequent absorption into the portal circulation for further metabolism by cytochrome P450 2E1 (CYP2E1) and sulfotransferase 1A1 (SULT1A1). (B) P-cresyl sulfate begins as dietary tyrosine which is metabolized by tyrosine aminotransferase (TAT) into p-cresol. These intermediates are converted into p-cresyl sulfate through SULT1A1. (C) Various dietary polyphenols are converted through multiple phenolic reactions by colon bacteria into benzoic acid which is then conjugated with glycine by glycine-N-acyltransferase (GLYAT) to produce hippuric acid. (D) TMAO is the product of TMA oxidation by flavin-containing monooxygenase 3 (FMO3), where TMA is the intermediate metabolite of carnitine trimethylamine lyase (CTMAL) breakdown of various dietary molecules such as choline, L-carnitine, betaine, and phosphatidylcholine. (A–D) Uremic toxins are secreted by renal tubular cell via drug transporters (organic anion transporter 1/3, OAT1/3; and multidrug resistance-associated proteins 2/3, MRP2/3 and subsequently excreted in the urine. Image created with BioRender.com.

Automatic matches of the figure's words to Homo sapiens gene names (unchecked): CYP2E1, SULT1A1, GLYAT, ATIC
